Candidate Homo sapiens genes, from OCR of the figure and alias matching: IGFBP3, IGFBP6, SMAD3, SMAD2, CCL20, IGF1, IGFBP5

Caption: Cytokines that changed with TGFβ signaling vs ECM stiffness sensing are listed, and insulin growth factor 1 (IGF‐1), secreted by TGFβ‐activated myofibroblasts, caused hypertrophy. GM‐CSF indicates granulocyte‐macrophage colony‐stimulating factor; IGFBP, insulin growth factor binding protein; OPN, osteopontin; OPG, osteoprotegerin; WISP‐1, Wnt1 inducible signaling pathway protein 1; and CCL, Chemokine (C‐C motif) ligand.
Paper: Defining the Cardiac Fibroblast Secretome in a Fibrotic Microenvironment. Tova L. Ceccato, et al. J Am Heart Assoc. 2020 Oct 6;9(19):e017025. PMC7792426, F7
Pathway figure: Defining the Cardiac Fibroblast Secretome in a Fibrotic Microenvironment
